# ubiquinol:oxygen oxidoreductase (H+-transporting)
KEGG reaction R11335

Equation
2 Ubiquinol + Oxygen + 8 H+ <=> 2 Ubiquinone + 2 H2O + 8 H+

Compounds
H2O (C00001, H2O)
Oxygen (C00007, O2)
H+ (C00080, H)
Ubiquinol (C00390, C14H20O4(C5H8)n)
Ubiquinone (C00399, C14H18O4(C5H8)n)

Substrate-product pairs
Ubiquinol / Ubiquinone (RC00061)

Pathways
Metabolic pathways (map01100)

Modules
Cytochrome o ubiquinol oxidase (M00417)

Enzymes
ubiquinol oxidase (H+-transporting) (EC 7.1.1.3)

Orthologs
cytochrome o ubiquinol oxidase subunit II (cyoA, K02297): E. coli cyoA
cytochrome o ubiquinol oxidase subunit I (cyoB, K02298): E. coli cyoB
